Relations of Homo sapiens WARS2 in Comparative Toxicogenomics Database, through Pathway Commons

WARS2 is affected by (-)-epigallocatechin 3-gallate [PMID 22079256]; 4,4'-sulfonyldiphenol [PMID 31945527]; Aflatoxin B2 alpha [PMID 30157460]; Arsenic [PMID 21291286, 25304211]; L-ascorbic acid [PMID 19197388]; N(alpha)-methyl-L-tryptophan [PMID 31054353]; aflatoxin B1 [PMID 22100608, 30157460]; all-trans-retinoic acid [PMID 33167477]; aristolochic acid A [PMID 33212167]; arsenite(3-) [PMID 23974009]; benzo[a]pyrene [PMID 20064835, 22228805, 27901495]; benzo[a]pyrene diol epoxide I [PMID 19150397]; cyclosporin A [PMID 25562108]; doxorubicin [PMID 29803840]; formaldehyde [PMID 23649840]; lipopolysaccharide [PMID 31059760]; paracetamol [PMID 25704631, 29067470, 31059760]; perfluorooctanoic acid [PMID 26879310]; potassium chromate [PMID 22079256]; potassium dichromate [PMID 23718831]; temozolomide [PMID 31758290]; torcetrapib [PMID 23228038]; valproic acid [PMID 21427059, 23179753, 25979313, 29154799]; vanadyl sulfate [PMID 16330358].